paromamine biosynthesis II

Organisms with evidence: Niallia circulans, Streptomyces fradiae, Streptomyces kanamyceticus
Source: MetaCyc
The source copy stores no step order; order and directions below are inferred from shared metabolites.

Identifier: PWY-7022
Pathway class: Paromamine Biosynthesis
Part of: superpathway of butirocin biosynthesis
Expected taxonomic range: Bacteria

Reaction steps:
1. D-glucopyranose 6-phosphate => 2-deoxy-L-scyllo-inosose + phosphate (EC 4.2.3.124; RXN-13116)
   enzyme: 2-deoxy-scyllo-inosose synthase [Bacillus circulans], encoded by btrC (Q9S5E2); cofactors: NAD+, Co2+
   enzyme: 2-deoxy-scyllo-inosose synthase [Streptomyces fradiae], encoded by neoC (Q53U19); cofactors: NADH, Co2+
   enzyme: 2-deoxy-scyllo-inosose synthase [Streptomyces kanamyceticus], encoded by kanC (Q6L738); cofactors: NAD+, Co2+
2. L-glutamine + 2-deoxy-L-scyllo-inosose <=> 2-oxoglutaramate + 2-deoxy-scyllo-inosamine (EC 2.6.1.100; RXN-13117)
   enzyme: L-glutamine:2-deoxy-scyllo-inosose aminotransferase [Streptomyces kanamyceticus], encoded by kanB (Q6L739)
   enzyme: L-glutamine:2-deoxy-scyllo-inosose aminotransferase [Bacillus circulans], encoded by btrR (Q8G8Y2); cofactors: pyridoxal 5'-phosphate
   enzyme: L-glutamine:2-deoxy-scyllo-inosose aminotransferase [Streptomyces fradiae], encoded by neoB (Q53U20); cofactors: pyridoxal 5'-phosphate
3. S-adenosyl-L-methionine + 2-deoxy-scyllo-inosamine => 3-amino-2,3-dideoxy-scyllo-inosose + 5'-deoxyadenosine + L-methionine + H+ (EC 1.1.99.38; RXN-13221)
   enzyme: 2-deoxy-scyllo-inosamine dehydrogenase [Bacillus circulans], encoded by btrN (Q8G907); cofactors: a [4Fe-4S] iron-sulfur cluster
4. L-glutamine + 3-amino-2,3-dideoxy-scyllo-inosose <=> 2-oxoglutaramate + 2-deoxystreptamine (EC 2.6.1.101; RXN-13119)
   enzyme: L-glutamine:5-amino-2,3,4-trihydroxycyclohexanone aminotransferase [Streptomyces kanamyceticus], encoded by kanB (Q6L739)
   enzyme: L-glutamine:5-amino-2,3,4-trihydroxycyclohexanone aminotransferase [Bacillus circulans], encoded by btrR (Q8G8Y2)
   enzyme: L-glutamine:5-amino-2,3,4-trihydroxycyclohexanone aminotransferase [Streptomyces fradiae], encoded by neoB (Q53U20); cofactors: pyridoxal 5'-phosphate
5. UDP-N-acetyl-α-D-glucosamine + 2-deoxystreptamine => H+ + 2'-N-acetylparomamine + UDP (EC 2.4.1.283; RXN-13122)
   enzyme: 2-deoxystreptamine N-acetyl-D-glucosaminyltransferase [Streptomyces fradiae], encoded by neoD (Q53U18)
   enzyme: 2-deoxystreptamine N-acetyl-D-glucosaminyltransferase [Bacillus circulans], encoded by btrM (Q4H4F8)
   enzyme: 2-deoxystreptamine N-acetyl-D-glucosaminyltransferase [Streptomyces kanamyceticus], encoded by kanF (Q65CC1)
6. 2'-N-acetylparomamine + H2O => paromamine + acetate (EC 3.5.1.112; RXN-13123)
   enzyme: 2'-N-acetylparomamine deacetylase [Streptomyces kanamyceticus], encoded by kanN (Q6L734)
   enzyme: 2'-N-acetylparomamine deacetylase [Bacillus circulans], encoded by btrD (Q4H4F3)
   enzyme: 2'-N-acetylparomamine deacetylase [Streptomyces fradiae], encoded by neoL (Q53U10)

Genes (13): btrC, neoC, kanC, kanB, btrR, neoB, btrN, neoD, btrM, kanF, kanN, btrD, neoL
